Organism: Vibrio campbellii ATCC BAA-1116
Source: CollecTF

Activated targets (1):
- VIBHAR_06697: site TTCTGATAAATGTATTAGTAG at NC_009784.1:1833630-1833650, DNA-array expression analysis, EMSA, qRT-PCR [RNA], PMID 23204455; site TTCTGATAAATGTATTAGTAG at NC_009784.1:1833630-1833650, EMSA, Fluorescence anisotropy, GFP Promoter Fusion, PSSM site search, Site directed mutagenesis, PMID 18681939

Repressed targets (1):
- VIBHAR_00176: site TATTGAGTTCACAATCAATAC at NC_009783.1:178957-178977, EMSA, Fluorescence anisotropy, GFP Promoter Fusion, PSSM site search, Site directed mutagenesis, PMID 18681939

Regulon: LuxR  regulon
Regulator gene: A7MXJ7
